Ortholog: thyrotropin receptor
KEGG ortholog K04249
Symbol: TSHR

Pathways
  cAMP signaling pathway (map04024)
  Neuroactive ligand-receptor interaction (map04080)
  Hormone signaling (map04081)
  map04900 (map04900)
  Thyroid hormone synthesis (map04918)
  Regulation of lipolysis in adipocytes (map04923)
  Autoimmune thyroid disease (map05320)

Diseases
  Congenital nongoitrous hypothyroidism (CHNG) (H00250)
  Congenital hyperthyroidism (H01269)

Functional classification
  KEGG Orthology (KO) > Brite Hierarchies > Protein families: signaling and cellular processes > G protein-coupled receptors
  G protein-coupled receptors > Rhodopsin family > Peptide > Thyrotropin

Genes in model organisms
  Homo sapiens (human): TSHR
  Mus musculus (house mouse): Tshr
  Drosophila melanogaster (fruit fly): Lgr1
  Rattus norvegicus (rat): Tshr
  Danio rerio (zebrafish): tshr

Cross-references
  GO: 0004996

References
  Libert F et al. Cloning, sequencing and expression of the human thyrotropin (TSH) receptor: evidence for binding of autoantibodies. Biochem Biophys Res Commun 165:1250-5 (1989) PMID:2610690
